Target: FGR proto-oncogene, Src family tyrosine kinase
Class: enzyme
Family: Src family
Genes: human FGR; mouse Fgr; rat Fgr

Ligands:
1. P505-15 (inhibitor, inhibition; pIC50 7.1; human; PMID 22040680)
2. RIPK3 inhibitor 18 (inhibitor, inhibition; pIC50 7.9; human)
3. apitolisib (inhibitor, inhibition; pIC50 6.2; human; PMID 21981714)
4. compound 2 [PMID: 15546730] (inhibitor, inhibition; pIC50 9.0; human; PMID 15546730)
5. compound 2c [PMID: 24900538] (inhibitor, inhibition; pIC50 8.7; human; PMID 24900538)
6. eCF506 (inhibitor, inhibition, family selective; pIC50 9.3; human; PMID 27115835)